Kinetic measurements of one enzymatic reaction
Rhodococcus sp.: amidase (EC 3.5.1.4). Source: Acyl transfer activity of an amidase from Rhodococcus sp. strain R312: formation of a wide range of hydroxamic acids (PMID 9687439).
  forward direction; rate law Ping Pong Bi Bi; recombinant; pH 7, 22 °C; concentration(Isonicotinamide) 0.1 M, concentration(Hydroxylamine) 0.5 M, Km(Isonicotinamide) 0.0006 M, concentration(unknown compound) 0.00165 mg/ml, kcat 2 s^-1, Km(Hydroxylamine) 0.062 M
  forward direction; rate law Ping Pong Bi Bi; recombinant; pH 7, 22 °C; concentration(unknown compound) 0.00165 mg/ml, kcat 2 s^-1, concentration(Hydroxylamine) 0.5 M, concentration(Isonicotinamide) 0.1 M, Km(Isonicotinamide) 0.0006 M, Km(Hydroxylamine) 0.062 M

Reaction: Hydroxylamine + Isonicotinamide <-> NH3 + Isonicotinoylhydroxamic acid (SABIO-RK)